# Interleukin-22 decoy receptor complex
Organism: Homo sapiens
Complex Portal accession: CPX-10309
Also called: IL22-IL22BP decoy complex
Assembly: Heterodimer

Inhibitory cytokine-receptor complex. IL22RA2 competitively binds IL22 with over 1000-fold affinity than its specific membrane-bound receptor IL22RA1 (Q8N6P7). There are three functionally different isoforms of IL22RA2 in humans, the non-functional isoform 1, isoform 2 which has a strong inhibitory effect on IL22 activity and isoform 3, which is abundantly distributed but binds IL22 with an affinity that is 27-fold lower than that of isoform 2. Though constitutively expressed by a range of epithelial cells, IL22RA2 expression is rarely detected during acute inflammatory responses.

Properties: IL22RA2 contacts IL22 using five binding loops (L2-L6) and binds IL22 at an overlapping site to IL22RA1, thereby interfering with IL22 binding to its membrane-bound receptor. Within the complex, IL22 folds into a compact bundle of six anti-parallel alpha-helices, while IL22RA2 forms an L-shaped structure consisting of two fibronectin-III domains in tandem. IL22RA2's domain 1 and 2 both interact with IL22, and IL22RA2 Tyr-67 residue dominates molecular recognition by IL22.

Gene Ontology: decoy receptor complex (GO:0140368); receptor decoy activity (GO:0140319); negative regulation of inflammatory response (GO:0050728); extracellular space (GO:0005615)

Components:
IL22RA2 (Interleukin-22 receptor subunit alpha-2, UniProt Q969J5), 2 copies
IL22 (Interleukin-22, UniProt Q9GZX6), 2 copies

Reactome: R-HSA-448738
PDB structures: 3G9V
Evidence: physical interaction evidence used in manual assertion (ECO:0000353); intact:EBI-8591714
References: PMID 19285080, PMID 29075900